Caption: Schematic biosynthetic pathway for sulfate assimilation and synthesis of carrageenan with indication of enzymes studied in this work. PAPS, 3′phosphoadenosine-5′phosphosulfate; APS adenosine 5′-phosphosulfate; (1) S transporter; (2) sulfate adenylyltransferase; (3) phosphoglucomutase; (4) galactose 1 phosphate uridyltransferase; (5) carbohydrate sulfotransferase; (6), galactose-6-sulfurylase I, II.
Paper: S-Assimilation Influences in Carrageenan Biosynthesis Genes during Ethylene-Induced Carposporogenesis in Red Seaweed Grateloupia imbricata. Diana del Rosario-Santana, et al. Mar Drugs. 2022 Jul;20(7):436. PMC9320806, F1
Pathway figure: S-Assimilation Influences in Carrageenan Biosynthesis Genes during Ethylene-Induced Carposporogenesis in Red Seaweed Grateloupia imbricata
